homogalacturonan biosynthesis

Organism: Arabidopsis thaliana
Source: AraCyc PMN 17

Reaction steps:
1. a homogalacturonan + UDP-α-D-galacturonate => a homogalacturonan + UDP (EC 2.4.1.43; 2.4.1.43-RXN)
   enzyme: polygalacturonate 4-alpha-galacturonosyltransferase, encoded by AT1G24170, AT3G06260, AT3G01040, AT1G19300, AT2G46480, AT3G50760, AT1G70090, AT3G62660, AT1G13250, AT3G28340, AT1G74088, AT4G02130, AT1G02720
   enzyme: polygalacturonate 4-α-galacturonosyltransferase, encoded by GAUT9 (AT3G02350), GAUT6 (AT1G06780), GAUT4 (AT5G47780), GAUT14 (AT5G15470), GAUT12 (AT5G54690), GAUT7 (AT2G38650), GAUT11 (AT1G18580), GAUT10 (AT2G20810), GAUT5 (AT2G30575), GAUT3 (AT4G38270), GAUT8 (AT3G25140), GAUT15 (AT3G58790)
   enzyme: polygalacturonate 4-α-galacturonosyltransferase, encoded by GAUT1 (AT3G61130); evidence: PMID 16540543. Note: An N-terminally truncated version of the Arabidopsis thaliana gene AT3G61130 (GAUT1) located downstream of a Trypanosoma cruzi mannosidase signal sequence, a polyhistidine tag, and two copies of a hemagglutinin (HA) epitope in the mammalian expression vector pEAK10 was generated [PMID 16540543]. The protein was partially purified by immunoprecipitation and determined to possess polygalacturonate 4-α-galacturonosyltransferase activity.
2. S-adenosyl-L-methionine + a homogalacturonan => methyl-esterified homogalacturonan + S-adenosyl-L-homocysteine + H+ (EC 2.1.1; RXN-2081)
   no enzyme is linked to this step in the database

Genes (26): LGT9, GAUT9, GAUT6, GAUT4, GATL4, GAUT13, PARVUS, GAUT14, GAUT2, GATL2, LGT8, GATL7, GATL3, GAUT12, GATL10, GAUT7, GAUT11, AT1G74088, GAUT1, GAUT10, LGT5, GAUT3, GATL6, QUA1, GATL5, GAUT15

Identifier: PWY-1061
Pathway class: Primary Cell Wall; Polysaccharide Biosynthesis
Linked pathways: UDP-α-D-galacturonate -> UDP-α-D-galacturonate biosynthesis II (from D-galacturonate) -> UDP-α-D-galacturonate biosynthesis I (from UDP-D-glucuronate)
References: PMID 11554482, 11553763, 10482684, 10805450, 15563616

Summary:
Supporting evidence for this pathway in Arabidopsis thaliana col: This pathway is on the list of Accept-If-Predicted Pathways (AIPP) generated for the COMET project, which includes pathways that are present widely throughout the plant kingdom. The AIPP list contains pathways that are automatically accepted if they are predicted for any plant species database. However, AIPP pathways are not automatically imported into databases if they are not predicted by the Pathologic program. Summary from MetaCyc: Homogalacturonan (HGA) is a linear chain of 1,4-linked a-D-galacturonic acid residues in which some of the carboxyl groups are methyl esterified. HGA accounts for up to 60% of the pectin found in primary cell walls of all plants. To synthesize HGA, UDP-galacturonate is formed from UDP-glucuronate in the cytosol. UDP- galacturonate is then transported into the Golgi by a proposed UDP- galacturonate:UMP antiporter. The galacturonate residue is transferred onto a growing HGA chain. Some of the newly added galacturonate residues are methyl esterifed at the C-6 carboxyl group. Vesicles containing the newly synthesized HGA are targeted to and fuse with the plasmamembrane thereby releasing the HGA into the exocellular space for subsequent incorporation into the wall.
